Classical example of NFKB is the heterodimer of p50 and p65 and the classical activation pathway entails the release from its association with an inhibitory molecule of the IKB family
The Ubiquitin–Proteasome System and Cardiovascular Disease. Saul R. Powell, et al. Prog Mol Biol Transl Sci. ;109:295-346. PMC3743449, F4

The classical example of NFκB is the heterodimer of p50 and p65 and the classical activation pathway entails the release from its association with an inhibitory molecule of the IκB family. Upon exposure of the cell to various stimuli such as increase in oxidative stress, two specific serine residues are rapidly phosphorylated by the IKK1/2 kinases, whose activity is coupled to upstream signaling cascades by their association with a third protein called NFκB essential modulator (NEMO). Once phosphorylated, IκBs undergo degradation via the ubiquitin–proteasome pathway in the main route of NFκB activation. This is mediated by initial recognition of phosphorylated IκBs by the β-TrCP component of the ubiquitin ligase complex Skp1/Cul1/ROC1/F-box protein FWD 1 and subsequent covalent attachment of multiple moities of ubiquitin to the IκBs. The multi-ubiquitin chain allows subsequent association with the amino-terminal domain of valosin-containing protein (VCP), and thereby the targeting of IκBs to the 26S proteasome and the translocation of the transcriptionally active dimers to the nucleus. Worth noticing is the fact that the very same IKK/E3 combination is also involved in the generation of p50 (NFκB1) from its precursor molecule p105 by limited proteolysis, adding to its NFκB activating function. Modified and reproduced with permission from the European Society of Cardiology.

Text mining of the figure suggests these Homo sapiens genes: IL1B, IFNG, SEA, TRAF1, VCP, XIAP, VCAM1, ICAM1, TF
